linalyl acetate
Mus musculus, Comparative Toxicogenomics Database, MeSH C074463

Interactions in context:
- linalyl acetate inhibits the reaction [TNF protein results in increased expression of ICAM1 mRNA] (PMID 29276222)
- linalyl acetate inhibits the reaction [TNF protein results in increased expression of and affects the localization of RELA protein modified form] (PMID 29276222)
- linalyl acetate inhibits the reaction [TNF protein results in increased expression of SELE mRNA] (PMID 29276222)
- linalyl acetate inhibits the reaction [TNF protein results in increased expression of SELP mRNA] (PMID 29276222)
- linalyl acetate inhibits the reaction [TNF protein results in increased expression of VCAM1 mRNA] (PMID 29276222)

Effects on cell and tissue processes:
- linalyl acetate results in increased positive regulation of protein import into nucleus, in Brain, Endothelial Cells, Cell Line, Transformed (PMID 29276222)
- [linalyl acetate results in increased positive regulation of protein import into nucleus] which affects the localization of RELA protein modified form, in Brain, Endothelial Cells, Cell Line, Transformed (PMID 29276222)
